Organism: Homo sapiens
Source: miRTarBase
Content: experimentally tested microRNA to target interactions; genes are those of the organism named

Repressed targets with strong evidence (25):
- ABCG2 (ATP binding cassette subfamily G member 2 (JR blood group)): Luciferase reporter assay; PMID 25766675
- ACHE (acetylcholinesterase (Yt blood group)): In situ hybridization, Luciferase reporter assay, qRT-PCR, Western blot (site AUUGUCAAAUAACCGUCGGGUC); PMID 23974008
- ADCY1 (adenylate cyclase 1): Luciferase reporter assay; PMID 25766675
- CCNA2 (cyclin A2): Western blot;qRT-PCR; PMID 21329664
- CCNB1 (cyclin B1): Western blot;qRT-PCR; PMID 21329664
- GOLM1 (golgi membrane protein 1): Immunoprecipitaion (IP), Luciferase reporter assay, qRT-PCR (site GGCCTAGAGCACTGACTGTTA); PMID 33869063
- IRAK4 (interleukin 1 receptor associated kinase 4): Luciferase reporter assay (site AACAACUCACUUUGAGACUGUUG, AACAACUCACUUUGAGTGUCAUG); PMID 23264652
- KCNJ2 (potassium inwardly rectifying channel subfamily J member 2): Immunoblot, Luciferase reporter assay, qRT-PCR; PMID 22880819
- MAP3K3 (mitogen-activated protein kinase kinase kinase 3): Immunoprecipitaion (IP), Luciferase reporter assay, qRT-PCR, Western blotting (site UAUAUCAAUUCUAGACUGUUA); PMID 32269720
- MECP2 (methyl-CpG binding protein 2): Immunohistochemistry, Luciferase reporter assay, Microarray, qRT-PCR, Western blot, Reporter assay;Western blot;Microarray;Other (site AAAUAUCACCAGGACUGUUA); Luciferase reporter assay; PMID 20020497, 25766675
- MYC (MYC proto-oncogene, bHLH transcription factor): Luciferase reporter assay, qRT-PCR, Western blot (site 5'UGGCUGAGUCUUGAGACUGA3'); PMID 21053104
- PDCD4 (programmed cell death 4): Luciferase reporter assay, qRT-PCR, Western blotting (site CCAUCAUCCUUAAAUUCUGUUA); PMID 32474742
- PEA15 (proliferation and apoptosis adaptor protein 15): qRT-PCR, Luciferase reporter assay, Western blot (site UGUUCCUACUGAGACUGUUG); PMID 20388802
- PTCH1 (patched 1): Luciferase reporter assay, qRT-PCR, Western blot (site ACAACCCTGTGGTAGTATGAAATGTTACTGTTA, GTATGAAATGTTTGACAAT); Luciferase reporter assay; PMID 22357618, 24961235
- PXN (paxillin): Luciferase reporter assay, qRT-PCR, Western blot (site 5'AUAGCUCACCAGGACUGUUU3', 5'UUCAUAGCUCACCAGGACUGUUU3'); PMID 26693054
- RB1 (RB transcriptional corepressor 1): Luciferase reporter assay, Western blot, Reporter assay;Western blot;qRT-PCR (site uacuccauaaacagacuguua); PMID 21329664
- RBP2 (retinol binding protein 2): Luciferase reporter assay, qRT-PCR, Western blot (site AUGUCUCUGACUACUGACUGUUC, UAAAUAUAUAUAUUUACUGUUAC); Immunohistochemistry, qRT-PCR, Western blot, Luciferase reporter assay (site AUGUCUCUGACUACUGACUGUUC, 5'UAAAUAUAUAUAUUUACUGUUAC3'); PMID 23922798, 23794145
- RFXAP (regulatory factor X associated protein): Luciferase reporter assay, qRT-PCR, Western blot; PMID 26337469
- SGK3 (serum/glucocorticoid regulated kinase family member 3): Luciferase reporter assay, qRT-PCR, Western blot; PMID 25720694
- SIRT1 (sirtuin 1): Luciferase reporter assay, Western blotting, qRT-PCR (site TTATTTTTACAGTGAAGACTGTTT); PMID 32950974
- SMAD2 (SMAD family member 2): GFP reporter assay, qRT-PCR, Western blot; PMID 25988335
- SOD2 (superoxide dismutase 2): Luciferase reporter assay (site GTGAAGTTTTTGACTGTTA, GCGCTTTTTGTAGCCGT); PMID 23583431
- SOX11 (SRY-box transcription factor 11): Luciferase reporter assay; PMID 25766675
- SOX4 (SRY-box transcription factor 4): Immunoprecipitaion, Luciferase reporter assay, qRT-PCR, Western blot; PMID 26377202
- TJP1 (tight junction protein 1): Western blot, Luciferase reporter assay; PMID 18162065

Weak evidence from CLASH, PMID 23622248 (2):
AGO1, DPF1

Weak evidence from HITS-CLIP, PMID 19536157 (3):
APBA1 CALN1 TNRC6C

Weak evidence from HITS-CLIP, PMID 23313552 (3):
GID4, IER3IP1, USP8

Weak evidence from HITS-CLIP, PMID 23706177 (2):
DCAF17 UBXN2A

Weak evidence from HITS-CLIP, PMID 23824327 (6):
- PHF20L1 (PHD finger protein 20 like 1)
- ALKBH4 (alkB homolog 4, lysine demethylase)
- CYP20A1 (cytochrome P450 family 20 subfamily A member 1)
- CD226 (CD226 molecule)
- OLFML2A (olfactomedin like 2A)
- SLC25A32 (solute carrier family 25 member 32)

Weak evidence from Microarray, PMID 17875710 (2):
BRCA1 WT1

Weak evidence from Microarray, qRT-PCR, PMID 28380454 (1):
- SAP30 (Sin3A associated protein 30)

Weak evidence from PAR-CLIP, HITS-CLIP, PMID 21572407 (1):
ACSL4

Weak evidence from PAR-CLIP, PMID 20371350 (4):
ZNF724 PRAMEF1 EIF2S3 ZNF711

Weak evidence from PAR-CLIP, PMID 21572407 (15):
- GNB1 (G protein subunit beta 1)
- KPNA1 (karyopherin subunit alpha 1)
- TRUB1 (TruB pseudouridine synthase family member 1)
- LDLR (low density lipoprotein receptor)
- ASF1A (anti-silencing function 1A histone chaperone)
- HSPA1B (heat shock protein family A (Hsp70) member 1B)
- OCLN (occludin)
- RAB5B (RAB5B, member RAS oncogene family)
- RRS1 (regulator of ribosome synthesis 1)
- BRWD1 (bromodomain and WD repeat domain containing 1)
- TSPAN12 (tetraspanin 12)
- LIFR (LIF receptor subunit alpha)
- TJAP1 (tight junction associated protein 1)
- NUP50 (nucleoporin 50)
- ZNF280B (zinc finger protein 280B)

Weak evidence from PAR-CLIP, PMID 22012620 (5):
- ART4 (ADP-ribosyltransferase 4 (inactive) (Dombrock blood group))
- PARP11 (poly(ADP-ribose) polymerase family member 11)
- CCDC169 (coiled-coil domain containing 169)
- RAB18 (RAB18, member RAS oncogene family)
- POLR1F (RNA polymerase I subunit F)

Weak evidence from PAR-CLIP, PMID 22100165 (2):
- HOOK3 (hook microtubule tethering protein 3)
- STAG1 (STAG1 cohesin complex component)

Weak evidence from PAR-CLIP, PMID 22291592 (1):
- PRDM15 (PR/SET domain 15)

Weak evidence from PAR-CLIP, PMID 23446348 (5):
AMD1, CRTC1, FXR1, HS3ST3B1, PSMA2

Weak evidence from PAR-CLIP, PMID 23592263 (11):
- ARID2 (AT-rich interaction domain 2)
- CHAC1 (ChaC glutathione specific gamma-glutamylcyclotransferase 1)
- EML4 (EMAP like 4)
- FZD6 (frizzled class receptor 6)
- HOXC4 (homeobox C4)
- ILRUN (inflammation and lipid regulator with UBA-like and NBR1-like domains)
- KDM5C (lysine demethylase 5C)
- PFAS (phosphoribosylformylglycinamidine synthase)
- PLAGL2 (PLAG1 like zinc finger 2)
- SLC38A2 (solute carrier family 38 member 2)
- VMP1 (vacuole membrane protein 1)

Weak evidence from PAR-CLIP, PMID 23708386 (1):
- BMPER (BMP binding endothelial regulator)

Weak evidence from PAR-CLIP, PMID 24398324 (1):
ELOC

Weak evidence from PAR-CLIP, PMID 26701625 (3):
DAZAP2, CDKN1A, SETD5

Weak evidence from PAR-CLIP, PMID 27292025 (5):
SH3TC2, SLC10A7, GMNN, OTUD3, MTO1

microRNA: hsa-miR-212-3p
